Pathway figure: Molecular mechanisms of ED due to atherosclerosis
Paper: Atherosclerosis-induced arterial erectile dysfunction: pathogenesis, diagnosis, and therapeutic strategies. Feng Lyu, et al. Transl Androl Urol. 2025 Sep 26;14(9). PMC12541499, F1
Possible Homo sapiens genes, matched automatically to the figure's text: NOS3, ENO4, PRKG1, RHOA, ROCK1, ROCK2, TNF, IL6, NFKB1, TLR4, EDN1, MLC1

Caption: Molecular mechanisms of ED due to atherosclerosis. Atherosclerosis leads to vascular endothelial damage, which reduces eNOS activity and inhibits NO synthesis (7), and the reduction in NO cGMP production in penile corpus cavernosum smooth muscle cells reduces cGMP production and thus fails to activate PKG, which leads to a failure to relax smooth muscle, and insufficient perfusion (8,9) (a core mechanism of ED). Increased ROS (e.g., superoxide anion) in atherosclerotic plaques directly inactivate NO and activate the NF-κB pathway, exacerbating inflammation (10). Oxidative stress leads to endothelial cell apoptosis, further reducing NO bioavailability. Atherosclerotic plaques release pro-inflammatory factors (TNF-α, IL-1β, IL-6), which activate endothelial cells and macrophages and promote the expression of adhesion molecules VCAM-1, ICAM-1 (11), exacerbating vascular inflammation and fibrosis. Inflammatory signals are amplified through the TLR4/MyD88/NF-κB pathway (12), which inhibits eNOS activity and promotes the release of vasoconstrictor factors (e.g., ET-1). Oxidative stress and inflammation in atherosclerosis activate the RhoA/ROCK pathway (8), leading to increased contractility of smooth muscle cells and inhibition of erection. ROCK phosphorylates MLC, which enhances smooth muscle contraction and antagonizes the diastolic effect of NO. Created in BioRender. 1, 1. (2025) https://BioRender.com/mok2opq. cGMP, cyclic guanosine monophosphate; ED, erectile dysfunction; eNOS, endothelial nitric oxide synthase; ET-1, endothelin-1; ICAM-1, intercellular adhesion molecule-1; IL, interleukin; MLC, myosin light chain; NO, nitric oxide; PKG, protein kinase G; ROS, reactive oxygen species; TNF-α, tumor necrosis factor-alpha; VCAM-1, vascular cell adhesion molecule-1
